Ethanolamine degradation in Streptomyces coelicolor (strain ATCC BAA-471 / A3(2) / M145)

Class: Amine and polyamine degradation

Member: Gamma-glutamylethanolamide synthetase GlnA4, gene glnA4 (SCO1613), UniProt O88070, EC 6.3.1.-
  ethanolamine + L-glutamate + ATP => gamma-L-glutamylethanolamide + ADP + phosphate + H(+) [RHEA:73903] PMID:31113893
  Cofactors: Mg(2+)
  Regulation: Very slightly decreased activity with glutamine synthetase (GS) inhibitor methionine sulfoximine (MSO).
  Evidence for the pathway: experimental (PMID:31113893)
